Pathway: S-adenosylmethioninamine biosynthesis
Organism: Methanococcus maripaludis (strain C7 / ATCC BAA-1331)

Class: Amine and polyamine biosynthesis

Sub-pathway: S-adenosylmethioninamine from S-adenosyl-L-methionine
Step 1 of 1: S-adenosylmethionine decarboxylase proenzyme, gene speH (MmarC7_0830), UniProt A6VHH1, EC 4.1.1.50
  S-adenosyl-L-methionine + H(+) = S-adenosyl 3-(methylsulfanyl)propylamine + CO2 [RHEA:15981]
  Cofactors: pyruvate
  Evidence for the pathway: by sequence model
